Acetate metabolism (PW002090)

Organism: Escherichia coli K-12 MG1655
Source: ECMDB

Reactions of these enzymes among the pathway's metabolites:
1. Acetoacetic acid + Acetyl-CoA => Acetic acid + Acetoacetyl-CoA; enzyme: Acetate CoA-transferase subunit alpha (atoD), Acetate CoA-transferase subunit beta (atoA)
2. Acetoacetyl-CoA => Coenzyme A + Acetyl-CoA; enzyme: Acetyl-CoA acetyltransferase (atoB)
3. 2 Acetyl-CoA <=> Acetoacetyl-CoA + Coenzyme A (R00238; PMID 21988831); enzyme: Acetyl-CoA acetyltransferase (atoB)
4. Acetyl-CoA + Phosphate => Coenzyme A + Acetylphosphate; enzyme: Phosphate acetyltransferase (pta)
5. Acetylphosphate + Adenosine diphosphate => Adenosine triphosphate + Acetic acid; enzyme: Acetate kinase (ackA)
6. Acetic acid + Adenosine triphosphate + Coenzyme A => Pyrophosphate + Adenosine monophosphate + Acetyl-CoA; enzyme: Acetyl-coenzyme A synthetase (acs)

Proteins:
Acetate CoA-transferase subunit alpha (atoD, b2221, P76458); Acetate CoA-transferase subunit beta (atoA, b2222, P76459); Acetate kinase (ackA, b2296, P0A6A3); Acetyl-CoA acetyltransferase (atoB, b2224, P76461); Acetyl-coenzyme A synthetase (acs, b4069, P27550); Phosphate acetyltransferase (pta, b2297, P0A9M8)

Metabolites:
ADP; Acetic acid; Acetoacetic acid; Acetoacetyl-CoA; Acetyl-CoA; Acetylphosphate; Adenosine monophosphate; Adenosine triphosphate; Coenzyme A; Magnesium; Phosphate